Reaction: di-trans,octa-cis-undecaprenyl diphosphate (MNXM1364683) = beta-D-GlcNAc-(1->4)-Mur2Ac(oyl-L-Ala-gamma-D-Glu-L-Lys-D-Ala-D-Ala)-di-trans,octa-cis-undecaprenyl diphosphate (MNXM1368194)
Not balanced or not checked.
Compounds:
- di-trans,octa-cis-undecaprenyl diphosphate (MNXM1364683; chebi:58405), C55H89O7P2, charge -3, SMILES CC(C)=CCC/C(C)=C/CC/C(C)=C/CC/C(C)=C\CC/C(C)=C\CC/C(C)=C\CC/C(C)=C\CC/C(C)=C\CC/C(C)=C\CC/C(C)=C\CC/C(C)=C\COP(=O)([O-])OP(=O)([O-])[O-]
- beta-D-GlcNAc-(1->4)-Mur2Ac(oyl-L-Ala-gamma-D-Glu-L-Lys-D-Ala-D-Ala)-di-trans,octa-cis-undecaprenyl diphosphate (MNXM1368194; chebi:60033), C94H153N8O26P2, charge -3, SMILES CC(=O)N[C@H]1[C@H](O[C@H]2[C@H](O[C@H](C)C(=O)N[C@@H](C)C(=O)N[C@H](CCC(=O)N[C@@H](CCCC[NH3+])C(=O)N[C@H](C)C(=O)N[C@H](C)C(=O)[O-])C(=O)[O-])[C@@H](NC(C)=O)[C@@H](OP(=O)([O-])OP(=O)([O-])OC/C=C(/C)CC/C=C(/C)CC/C=C(/C)CC/C=C(/C)CC/C=C(/C)CC/C=C(/C)CC/C=C(/C)CC/C=C(/C)CC/C=C(\C)CC/C=C(\C)CCC=C(C)C)O[C@@H]2CO)O[C@H](CO)[C@@H](O)[C@@H]1O

The same reaction in each source database:
- ModelSEED: Undecaprenyl-diphospho-N-acetylmuramoyl-(N-acetylglucosamine)-L-alanyl-gamma-D-glutamyl-L-lysyl-D-alanyl-D-alanine = Bactoprenyl diphosphate
- ModelSEED: GlcNAc-(1->4)-MurNAc(oyl-L-Ala-gamma-D-Glu-L-Lys-D-Ala-D-Ala)-diphosphoundecaprenol = Bactoprenyl diphosphate

Names: [poly-N-acetyl-D-glucosaminyl-(1->4)-(N-acetyl-D-muramoylpentapeptide)]-diphosphoundecaprenol:[N-acetyl-D-glucosaminyl-(1->4)-N-acetyl-D-muramoylpentapeptide]-diphosphoundecaprenol polysaccharidetransferase; R06178; Peptidoglycan glycosyltransferase; 2.4.1.129-RXN.c
EC numbers: 2.4.1.129 (Transferred entry: 2.4.99.28)
Source identifiers: ModelSEED rxn07070, ModelSEED rxn17510
MetaNetX MNXR135480
